Organism: Homo sapiens

Ligands in cell-cell communication lists:
- RTN4 (Reticulon-4): listed by CellTalkDB, EMBRACE (via LIANA), LIANA consensus, LRdb, NicheNet v2, OmniPath ligrecextra, Ramilowski 2015, iTALK; putative; PMID 32196115
- Calcium: listed by MEBOCOST; metabolite channel
- [this receptor] (Gap junction beta-2 protein): listed by NeuronChatDB; Gap junction protein
- GJB6 (Gap junction beta-6 protein): listed by NicheNet v2
- Octanol: listed by MetaLinksDB; metabolite inhibition

Receptor: GJB2
Protein name: Gap junction beta-2 protein